iMM1415: Vitamin D
Organism: Mus musculus
14 reactions and 3 genes.

- Cholesta-5,7-dien-3beta-ol ⇌ Previtamin D3 in the cytosol. Previtamin D3 formation, no gene assigned.
- Previtamin D3 ⇌ Lumisterol 3 in the cytosol. Lumisterol 3 formation, no gene assigned.
- Previtamin D3 ⇌ Tachysterol 3 in the cytosol. Tachysterol 3 formation, no gene assigned.
- Previtamin D3 ⇌ Calciol; (+)-Vitamin D3 in the cytosol. Vitamin D3 formation, no gene assigned.
- H+ + Nicotinamide adenine dinucleotide phosphate - reduced + O2 + Calciol; (+)-Vitamin D3 → 25-Hydroxyvitamin D3 + H2O + Nicotinamide adenine dinucleotide phosphate in the mitochondria. Vitamin D-25-hydroxylase (D3) (EC 1.14.13.159), encoded by Cyp27a1.
- 25-Hydroxyvitamin D3 + H+ + Nicotinamide adenine dinucleotide phosphate - reduced + O2 → 24R,25-Dihydroxyvitamin D3 + H2O + Nicotinamide adenine dinucleotide phosphate in the mitochondria. 24R-Vitamin D-25-hydroxylase (D3) (EC 1.14.13.126), encoded by Cyp24a1.
- 24R,25-Dihydroxyvitamin D3 + H+ + Nicotinamide adenine dinucleotide phosphate - reduced + O2 → 1-alpha,24R,25-Trihydroxyvitamin D3 + H2O + Nicotinamide adenine dinucleotide phosphate in the mitochondria. 1-alpha-Vitamin D-24,25-hydroxylase (D3), no gene assigned.
- 25-Hydroxyvitamin D3 + H+ + Nicotinamide adenine dinucleotide phosphate - reduced + O2 → 1-alpha,25-Dihydroxyvitamin D3 + H2O + Nicotinamide adenine dinucleotide phosphate in the mitochondria. 1-alpha-Vitamin D-25-hydroxylase (D3), encoded by Cyp27b1.
- 1-alpha,25-Dihydroxyvitamin D3 + H+ + Nicotinamide adenine dinucleotide phosphate - reduced + O2 → 1-alpha,24R,25-Trihydroxyvitamin D3 + H2O + Nicotinamide adenine dinucleotide phosphate in the mitochondria. 1-alpha,24R,25-Vitamin D-hydroxylase (D3), no gene assigned.
- H+ + Nicotinamide adenine dinucleotide phosphate - reduced + O2 + Vitamin D2; ergocalciferol → 25-Hydroxyvitamin D2 + H2O + Nicotinamide adenine dinucleotide phosphate in the mitochondria. Vitamin D-25-hydroxylase (D2), encoded by Cyp27a1.
- 25-Hydroxyvitamin D2 + H+ + Nicotinamide adenine dinucleotide phosphate - reduced + O2 → 24R,25-Dihyoxyvitamin D2 + H2O + Nicotinamide adenine dinucleotide phosphate in the mitochondria. 24R-Vitamin D-25-hydroxylase (D2), encoded by Cyp24a1.
- 24R,25-Dihyoxyvitamin D2 + H+ + Nicotinamide adenine dinucleotide phosphate - reduced + O2 → 1-alpha,24R,25-Trihydroxyvitamin D2 + H2O + Nicotinamide adenine dinucleotide phosphate in the mitochondria. 1-alpha-Vitamin D-24,25-hydroxylase (D2), no gene assigned.
- 25-Hydroxyvitamin D2 + H+ + Nicotinamide adenine dinucleotide phosphate - reduced + O2 → 1-alpha,25-Dihydroxyvitamin D2 + H2O + Nicotinamide adenine dinucleotide phosphate in the mitochondria. 1-alpha-Vitamin D-25-hydroxylase (D2), encoded by Cyp27b1.
- 1-alpha,25-Dihydroxyvitamin D2 + H+ + Nicotinamide adenine dinucleotide phosphate - reduced + O2 → 1-alpha,24R,25-Trihydroxyvitamin D2 + H2O + Nicotinamide adenine dinucleotide phosphate in the mitochondria. 1-alpha,24R,25-Vitamin D-hydroxylase (D2), no gene assigned.

Genes: Cyp24a1, Cyp27b1, Cyp27a1